5a,11a-Dehydrooxytetracycline (cpd19562) in ModelSEED biochemistry

formula C22H22N2O9, charge 0, mass 458.0; SMILES C[NH+](C)[C@@H]1C([O-])=C(C(N)=O)C(=O)[C@@]2(O)C(=O)C3=C([C@H](O)[C@@H]12)[C@](C)(O)c1cccc(O)c1C3=O; InChIKey ROBBXUWFDJWPEM-VIWJHOEESA-N

Synonyms: (1S,4aS,11R,12R,12aR)-3-carbamoyl-1-(dimethylazaniumyl)-4a,7,11,12-tetrahydroxy-11-methyl-4,5,6-trioxo-1,4,4a,5,6,11,12,12a-octahydrotetracen-2-olate

KEGG C18296; MetaCyc CPD-19268; ChEBI 133012

Formed in:
- 12-Dehydrotetracycline => 5a,11a-Dehydrooxytetracycline (rxn16060)
- NADPH + O2 + H+ + 12-Dehydrotetracycline => H2O + NADP + 5a,11a-Dehydrooxytetracycline (rxn44542, EC 1.14.13.234)
- H+ + Oxytetracycline + oxidized coenzyme F420-(gamma-L-Glu)(n) <=> 5a,11a-Dehydrooxytetracycline + reduced coenzyme F420-(gamma-L-Glu)(n) (rxn52949)
Consumed in:
- NADPH + H+ + 5a,11a-Dehydrooxytetracycline <=> NADP + Oxytetracycline (rxn16054)
- 5a,11a-Dehydrooxytetracycline + Reduced-Factor-F420 <=> Oxytetracycline + Oxidized-Factor-F420 (rxn45932)